Organism: Pseudomonas aeruginosa PAO1
Source: PAMDB

## Proteins
Amino-acid acetyltransferase (argA, PA5204); Acetylglutamate kinase (argB, PA5323); Acetylornithine deacetylase (argE, PA5206); N-acetyl-gamma-glutamyl-phosphate reductase (argC, PA0662); Acetylornithine/succinyldiaminopimelate aminotransferase (argD, PA0895)

## Metabolites
Hydrogen ion; ADP; ATP; Water; NADPH; NADP+; phosphate; coenzyme A; acetate; acetyl-CoA; alpha-Ketoglutarate; L-glutamate; L-ornithine; N-acetyl-L-glutamate; N-Acetylornithine; N-acetylglutamyl-phosphate; N-acetyl-L-glutamate 5-semialdehyde

## Reactions of these enzymes among the pathway's metabolites
1. N-acetyl-L-glutamate + ATP => N-acetylglutamyl-phosphate + ADP; enzyme: Acetylglutamate kinase (argB)

Pathway: L-ornithine biosynthesis (GLUTORN-PWY)